sepiapterin
Rattus norvegicus, Comparative Toxicogenomics Database, MeSH C016727

Interactions in context:
- sepiapterin inhibits the reaction [[2,4-diaminohypoxanthine results in decreased activity of GCH1 protein] which affects the susceptibility to Calcimycin] (PMID 12855421)

Effects on cell and tissue processes:
- sepiapterin inhibits the reaction [EDN1 protein inhibits the reaction [Acetylcholine results in increased vasodilation]], in Aorta (PMID 18436224)
